verlukast
Fundulus heteroclitus, Comparative Toxicogenomics Database, MeSH C059141

Effects on cell and tissue processes:
- verlukast results in decreased excretion, in Kidney Tubules, Proximal (PMID 36201872)
- [verlukast results in decreased excretion] which results in decreased export of Texas red, in Kidney Tubules (PMID 36201872)
